Isoxanthopterin (cpd02466) in ModelSEED biochemistry

formula C6H4N5O2, charge -1, mass 179.0; SMILES Nc1nc2[n-]c(=O)cnc2c(=O)[nH]1; InChIKey GLKCOBIIZKYKFN-UHFFFAOYSA-M

Synonyms: 2-Amino-4,7-dihydroxypteridine; 2-amino-4,7-dihydroxypteridine; 2-aminopteridine-4,7-diol

KEGG C03975; MetaCyc 2-AMINO-47-DIHYDROXYPTERIDINE, CPD-16488; ChEBI 16713

Formed in:
- O2 + Pterin => Isoxanthopterin (rxn02025, EC 1.17.3.1)
- O2 + Pterin <=> Isoxanthopterin + UNKNOWN (rxn20634, EC 1.17.3.1)
- O2 + Pterin <=> Isoxanthopterin + chemical entity (rxn48783)